A KEGG ortholog group

Pathways
- Tight junction (map04530)
- Antigen processing and presentation (map04612)
- Lipid and atherosclerosis (map05417)

Functional classification
- KEGG Orthology (KO) > Brite Hierarchies > Protein families: genetic information processing > Chaperones and folding catalysts
- Chaperones and folding catalysts > Heat shock proteins > HSP70 / DNAK

Name of this ortholog: heat shock 70kDa protein 4
KEGG ortholog K09489
Symbol: HSPA4

Genes in model organisms
- Homo sapiens (human): HSPA4
- Mus musculus (house mouse): Hspa4
- Arabidopsis thaliana (thale cress): AT1G11660, Hsp70-15, HSP91, HSP70T-2
- Rattus norvegicus (rat): Hspa4
- Danio rerio (zebrafish): hspa4b, hspa4a
- Schizosaccharomyces pombe (fission yeast): pss1
- Oryza sativa japonica (Japanese rice): 4325355, 4332080, 4337984, 4341853

Cross-references
- GO: 0031072 0140662
- TC: 1.A.33

References
- Mohamed BA et al. Targeted disruption of Hspa4 gene leads to cardiac hypertrophy and fibrosis. J Mol Cell Cardiol 53:459-68 (2012) doi:10.1016/j.yjmcc.2012.07.014
- Fathallah DM et al. Molecular cloning of a novel human hsp70 from a B cell line and its assignment to chromosome 5. J Immunol 151:810-3 (1993) PMID:8335910
